PEBP1 (phosphatidylethanolamine binding protein 1)
Signalling relations curated in SPIKE. Organism: Homo sapiens.

Downstream: PEBP1 inhibits (-) RAF1 by physical interaction [Yeung 1999, PMID 10490027] [Yeung 2000, PMID 10757792]
Interacts with: VHL (Y2H) [PMID 17145710]; TMBIM4 (Y2H) [PMID 17145710, 17353931]; PAK2 (Y2H) [PMID 17145710, 17353931]; STC2 (IP) [PMID 16169070]; PIK3R1 [PMID 17474147]; EPB41 (Y2H) [PMID 17145710, 17353931]; FTSJ1 (Y2H) [PMID 17145710, 17353931]; HLA-B (Y2H) [PMID 17145710, 17353931]; MED10 (Y2H) [PMID 16169070, 17145710]; SMYD2 (Y2H) [PMID 17145710, 17353931]; PACSIN3 (Y2H) [PMID 17145710]; TRAF6 (IP) [PMID 20043910]; IKBKB [PMID 11585904]; RAF1 (IP) [PMID 16189514, 17097642]; PINX1 (IP) [PMID 17353931]; CHUK [PMID 11585904]; GRK2 (IP) [PMID 16189514]; CDK2 (Y2H) [PMID 17145710]